MNXR146958: acylpyruvate hydrolase

Reaction: pyruvate (MNXM23) + a carboxylate (MNXM739617) = a 3-acylpyruvate (MNXM5510) + H2O (WATER)
Not balanced or not checked.
Compounds:
- pyruvate (MNXM23; chebi:15361), C3H3O3, charge -1, SMILES CC(=O)C(=O)[O-]
- a carboxylate (MNXM739617; metacycM:Carboxylates), CO2*, charge -1, SMILES [*]C(=O)[O-]
- a 3-acylpyruvate (MNXM5510; chebi:57278), C4H2O4*, charge -1, SMILES [*]C(=O)CC(=O)C(=O)[O-]
- H2O (WATER; mnx:WATER), H2O, charge 0, SMILES [H]O[H]
EC numbers: 3.7.1.5 (acylpyruvate hydrolase)

The same reaction in each source database:
- MetaCyc ACYLPYRUVATE-HYDROLASE-RXN: a 3-acylpyruvate + H2O => a carboxylate + pyruvate + H+
